Relations of Homo sapiens OR52D1 in Comparative Toxicogenomics Database, through Pathway Commons
Pathway Commons computed the links between genes from records about chemicals. Many just mean that two genes share a chemical or a treatment in the cited papers.

OR52D1 is affected by CGP 52608 [PMID 28238834]; aflatoxin B1 [PMID 27153756]; atrazine [PMID 22378314]; benzo[a]pyrene [PMID 27901495]; cadmium atom [PMID 24376830]; crocidolite asbestos [PMID 17331233].
OR52D1 is in a complex with RORA.